Reaction: nitrite (MNXM107) + cytochrome-C-ox (MNXM11246) = nitric oxide (MNXM1107902) + cytochrome-C-red (MNXM11247) + H2O (WATER)
Not balanced or not checked.
Compounds:
- nitrite (MNXM107; chebi:16301), NO2, charge -1, SMILES O=N[O-]
- cytochrome-C-ox (MNXM11246; seedM:cpd16163)
- nitric oxide (MNXM1107902; chebi:16480), NO, charge 0, SMILES [N]=O
- cytochrome-C-red (MNXM11247; seedM:cpd16162)
- H2O (WATER; mnx:WATER), H2O, charge 0, SMILES [H]O[H]

The same reaction in each source database:
- ModelSEED: H2O + NO + Cytochrome-C-red = H+ + Nitrite + Cytochrome-C-ox

Names: Nitrite reductase cytochrome-c type

Source identifiers: ModelSEED rxn14428
MetaNetX MNXR137934
